Organism: Escherichia coli O6:H1 (strain CFT073 / ATCC 700928 / UPEC)

Sub-pathway: lipid IV(A) from (3R)-3-hydroxytetradecanoyl-[acyl-carrier-protein] and UDP-N-acetyl-alpha-D-glucosamine
Step 1 of 6: Acyl-[acyl-carrier-protein]--UDP-N-acetylglucosamine O-acyltransferase, gene lpxA (c0218), UniProt P0A723, EC 2.3.1.129
  a (3R)-hydroxyacyl-[ACP] + UDP-N-acetyl-alpha-D-glucosamine = a UDP-3-O-[(3R)-3-hydroxyacyl]-N-acetyl-alpha-D-glucosamine + holo-[ACP] [RHEA:67812]
  Location: Cytoplasm
  Function: Involved in the biosynthesis of lipid A, a phosphorylated glycolipid that anchors the lipopolysaccharide to the outer membrane of the cell.
  Evidence for the pathway: by sequence model
Step 2 of 6: UDP-3-O-acyl-N-acetylglucosamine deacetylase, gene lpxC (c0114), UniProt P0A726, EC 3.5.1.108
  a UDP-3-O-[(3R)-3-hydroxyacyl]-N-acetyl-alpha-D-glucosamine + H2O = a UDP-3-O-[(3R)-3-hydroxyacyl]-alpha-D-glucosamine + acetate [RHEA:67816]
  Cofactors: Zn(2+)
  Function: Catalyzes the hydrolysis of UDP-3-O-myristoyl-N-acetylglucosamine to form UDP-3-O-myristoylglucosamine and acetate, the committed step in lipid A biosynthesis.
  Evidence for the pathway: by sequence model
Step 3 of 6: UDP-3-O-(3-hydroxymyristoyl)glucosamine N-acyltransferase, gene lpxD (c0216), UniProt P65322, EC 2.3.1.191
  a UDP-3-O-[(3R)-3-hydroxyacyl]-alpha-D-glucosamine + a (3R)-hydroxyacyl-[ACP] = a UDP-2-N,3-O-bis[(3R)-3-hydroxyacyl]-alpha-D-glucosamine + holo-[ACP] + H(+) [RHEA:53836]
  UDP-3-O-[(3R)-3-hydroxytetradecanoyl]-alpha-D-glucosamine + (3R)-hydroxytetradecanoyl-[ACP] = UDP-2-N,3-O-bis[(3R)-3-hydroxytetradecanoyl]-alpha-D-glucosamine + holo-[ACP] + H(+) [RHEA:17817]
  Evidence for the pathway: by sequence model
Step 4 of 6: UDP-2,3-diacylglucosamine hydrolase, gene lpxH (c0639), UniProt Q8FK47, EC 3.6.1.54
  UDP-2-N,3-O-bis[(3R)-3-hydroxytetradecanoyl]-alpha-D-glucosamine + H2O = 2-N,3-O-bis[(3R)-3-hydroxytetradecanoyl]-alpha-D-glucosaminyl 1-phosphate + UMP + 2 H(+) [RHEA:25213]
  Cofactors: Mn(2+)
  Location: Cell inner membrane; Peripheral membrane protein; Cytoplasmic side
  Evidence for the pathway: by sequence model
Step 5 of 6: Lipid-A-disaccharide synthase, gene lpxB (c0219), UniProt Q8FL07, EC 2.4.1.182
  2-N,3-O-bis[(3R)-3-hydroxytetradecanoyl]-alpha-D-glucosaminyl 1-phosphate + UDP-2-N,3-O-bis[(3R)-3-hydroxytetradecanoyl]-alpha-D-glucosamine = lipid A disaccharide (E. coli) + UDP + H(+) [RHEA:22668]
  a lipid X + a UDP-2-N,3-O-bis[(3R)-3-hydroxyacyl]-alpha-D-glucosamine = a lipid A disaccharide + UDP + H(+) [RHEA:67828]
  Evidence for the pathway: by sequence model

Pathway: lipid IV(A) biosynthesis (glycolipid biosynthesis) in Escherichia coli O6:H1 (strain CFT073 / ATCC 700928 / UPEC).
